BioModels MODEL1112100000: Jönsson2005_WUSCHELexpression_ShootApicalMeristem (part 5 of 29)

Publication: PMID 15961462

This is a Systems Biology Markup Language (SBML) file, generated by MathSBML 2.5.13 (4 May 2006) 13-May-2006 20:05:11.205513. SBML is a form of XML, and most XML files will not display properly in an internet browser. To view the contents of an XML file use the "Page Source" or equivalent button on you browser.

69. Activation/Inhibition of Wuschel by A and Y in Cell 69: (nothing) => Wuschel in Cell 69 [Cell 69]
   modifiers: Brusselator Variable A in Cell 69 [Cell 69] (raises the rate), Diffusible Wuschel Inhibitor in Cell 69 [Cell 69] (lowers the rate)
   rate = Sigma(hw + A_69 * Twa + Twy * Y_69) * tauw^(-1)
70. Activation/Inhibition of Wuschel by A and Y in Cell 70: (nothing) => Wuschel in Cell 70 [Cell 70]
   modifiers: Brusselator Variable A in Cell 70 [Cell 70] (raises the rate), Diffusible Wuschel Inhibitor in Cell 70 [Cell 70] (lowers the rate)
   rate = Sigma(hw + A_70 * Twa + Twy * Y_70) * tauw^(-1)
71. Activation/Inhibition of Wuschel by A and Y in Cell 71: (nothing) => Wuschel in Cell 71 [Cell 71]
   modifiers: Brusselator Variable A in Cell 71 [Cell 71] (raises the rate), Diffusible Wuschel Inhibitor in Cell 71 [Cell 71] (lowers the rate)
   rate = Sigma(hw + A_71 * Twa + Twy * Y_71) * tauw^(-1)
72. Activation/Inhibition of Wuschel by A and Y in Cell 72: (nothing) => Wuschel in Cell 72 [Cell 72]
   modifiers: Brusselator Variable A in Cell 72 [Cell 72] (raises the rate), Diffusible Wuschel Inhibitor in Cell 72 [Cell 72] (lowers the rate)
   rate = Sigma(hw + A_72 * Twa + Twy * Y_72) * tauw^(-1)
73. Activation/Inhibition of Wuschel by A and Y in Cell 73: (nothing) => Wuschel in Cell 73 [Cell 73]
   modifiers: Brusselator Variable A in Cell 73 [Cell 73] (raises the rate), Diffusible Wuschel Inhibitor in Cell 73 [Cell 73] (lowers the rate)
   rate = Sigma(hw + A_73 * Twa + Twy * Y_73) * tauw^(-1)
74. Activation/Inhibition of Wuschel by A and Y in Cell 74: (nothing) => Wuschel in Cell 74 [Cell 74]
   modifiers: Brusselator Variable A in Cell 74 [Cell 74] (raises the rate), Diffusible Wuschel Inhibitor in Cell 74 [Cell 74] (lowers the rate)
   rate = Sigma(hw + A_74 * Twa + Twy * Y_74) * tauw^(-1)
75. Activation/Inhibition of Wuschel by A and Y in Cell 75: (nothing) => Wuschel in Cell 75 [Cell 75]
   modifiers: Brusselator Variable A in Cell 75 [Cell 75] (raises the rate), Diffusible Wuschel Inhibitor in Cell 75 [Cell 75] (lowers the rate)
   rate = Sigma(hw + A_75 * Twa + Twy * Y_75) * tauw^(-1)
76. Activation/Inhibition of Wuschel by A and Y in Cell 76: (nothing) => Wuschel in Cell 76 [Cell 76]
   modifiers: Brusselator Variable A in Cell 76 [Cell 76] (raises the rate), Diffusible Wuschel Inhibitor in Cell 76 [Cell 76] (lowers the rate)
   rate = Sigma(hw + A_76 * Twa + Twy * Y_76) * tauw^(-1)
77. Activation/Inhibition of Wuschel by A and Y in Cell 77: (nothing) => Wuschel in Cell 77 [Cell 77]
   modifiers: Brusselator Variable A in Cell 77 [Cell 77] (raises the rate), Diffusible Wuschel Inhibitor in Cell 77 [Cell 77] (lowers the rate)
   rate = Sigma(hw + A_77 * Twa + Twy * Y_77) * tauw^(-1)
78. Activation/Inhibition of Wuschel by A and Y in Cell 78: (nothing) => Wuschel in Cell 78 [Cell 78]
   modifiers: Brusselator Variable A in Cell 78 [Cell 78] (raises the rate), Diffusible Wuschel Inhibitor in Cell 78 [Cell 78] (lowers the rate)
   rate = Sigma(hw + A_78 * Twa + Twy * Y_78) * tauw^(-1)
79. Activation/Inhibition of Wuschel by A and Y in Cell 79: (nothing) => Wuschel in Cell 79 [Cell 79]
   modifiers: Brusselator Variable A in Cell 79 [Cell 79] (raises the rate), Diffusible Wuschel Inhibitor in Cell 79 [Cell 79] (lowers the rate)
   rate = Sigma(hw + A_79 * Twa + Twy * Y_79) * tauw^(-1)
80. Activation/Inhibition of Wuschel by A and Y in Cell 80: (nothing) => Wuschel in Cell 80 [Cell 80]
   modifiers: Brusselator Variable A in Cell 80 [Cell 80] (raises the rate), Diffusible Wuschel Inhibitor in Cell 80 [Cell 80] (lowers the rate)
   rate = Sigma(hw + A_80 * Twa + Twy * Y_80) * tauw^(-1)
81. Activation/Inhibition of Wuschel by A and Y in Cell 81: (nothing) => Wuschel in Cell 81 [Cell 81]
   modifiers: Brusselator Variable A in Cell 81 [Cell 81] (raises the rate), Diffusible Wuschel Inhibitor in Cell 81 [Cell 81] (lowers the rate)
   rate = Sigma(hw + A_81 * Twa + Twy * Y_81) * tauw^(-1)
82. Activation/Inhibition of Wuschel by A and Y in Cell 82: (nothing) => Wuschel in Cell 82 [Cell 82]
   modifiers: Brusselator Variable A in Cell 82 [Cell 82] (raises the rate), Diffusible Wuschel Inhibitor in Cell 82 [Cell 82] (lowers the rate)
   rate = Sigma(hw + A_82 * Twa + Twy * Y_82) * tauw^(-1)
83. Activation/Inhibition of Wuschel by A and Y in Cell 83: (nothing) => Wuschel in Cell 83 [Cell 83]
   modifiers: Brusselator Variable A in Cell 83 [Cell 83] (raises the rate), Diffusible Wuschel Inhibitor in Cell 83 [Cell 83] (lowers the rate)
   rate = Sigma(hw + A_83 * Twa + Twy * Y_83) * tauw^(-1)
84. Activation/Inhibition of Wuschel by A and Y in Cell 84: (nothing) => Wuschel in Cell 84 [Cell 84]
   modifiers: Brusselator Variable A in Cell 84 [Cell 84] (raises the rate), Diffusible Wuschel Inhibitor in Cell 84 [Cell 84] (lowers the rate)
   rate = Sigma(hw + A_84 * Twa + Twy * Y_84) * tauw^(-1)
85. Activation/Inhibition of Wuschel by A and Y in Cell 85: (nothing) => Wuschel in Cell 85 [Cell 85]
   modifiers: Brusselator Variable A in Cell 85 [Cell 85] (raises the rate), Diffusible Wuschel Inhibitor in Cell 85 [Cell 85] (lowers the rate)
   rate = Sigma(hw + A_85 * Twa + Twy * Y_85) * tauw^(-1)
86. Activation/Inhibition of Wuschel by A and Y in Cell 86: (nothing) => Wuschel in Cell 86 [Cell 86]
   modifiers: Brusselator Variable A in Cell 86 [Cell 86] (raises the rate), Diffusible Wuschel Inhibitor in Cell 86 [Cell 86] (lowers the rate)
   rate = Sigma(hw + A_86 * Twa + Twy * Y_86) * tauw^(-1)
87. Activation/Inhibition of Wuschel by A and Y in Cell 87: (nothing) => Wuschel in Cell 87 [Cell 87]
   modifiers: Brusselator Variable A in Cell 87 [Cell 87] (raises the rate), Diffusible Wuschel Inhibitor in Cell 87 [Cell 87] (lowers the rate)
   rate = Sigma(hw + A_87 * Twa + Twy * Y_87) * tauw^(-1)
88. Activation/Inhibition of Wuschel by A and Y in Cell 88: (nothing) => Wuschel in Cell 88 [Cell 88]
   modifiers: Brusselator Variable A in Cell 88 [Cell 88] (raises the rate), Diffusible Wuschel Inhibitor in Cell 88 [Cell 88] (lowers the rate)
   rate = Sigma(hw + A_88 * Twa + Twy * Y_88) * tauw^(-1)
89. Activation/Inhibition of Wuschel by A and Y in Cell 89: (nothing) => Wuschel in Cell 89 [Cell 89]
   modifiers: Brusselator Variable A in Cell 89 [Cell 89] (raises the rate), Diffusible Wuschel Inhibitor in Cell 89 [Cell 89] (lowers the rate)
   rate = Sigma(hw + A_89 * Twa + Twy * Y_89) * tauw^(-1)
90. Activation/Inhibition of Wuschel by A and Y in Cell 90: (nothing) => Wuschel in Cell 90 [Cell 90]
   modifiers: Brusselator Variable A in Cell 90 [Cell 90] (raises the rate), Diffusible Wuschel Inhibitor in Cell 90 [Cell 90] (lowers the rate)
   rate = Sigma(hw + A_90 * Twa + Twy * Y_90) * tauw^(-1)
91. Activation/Inhibition of Wuschel by A and Y in Cell 91: (nothing) => Wuschel in Cell 91 [Cell 91]
   modifiers: Brusselator Variable A in Cell 91 [Cell 91] (raises the rate), Diffusible Wuschel Inhibitor in Cell 91 [Cell 91] (lowers the rate)
   rate = Sigma(hw + A_91 * Twa + Twy * Y_91) * tauw^(-1)
92. Activation/Inhibition of Wuschel by A and Y in Cell 92: (nothing) => Wuschel in Cell 92 [Cell 92]
   modifiers: Brusselator Variable A in Cell 92 [Cell 92] (raises the rate), Diffusible Wuschel Inhibitor in Cell 92 [Cell 92] (lowers the rate)
   rate = Sigma(hw + A_92 * Twa + Twy * Y_92) * tauw^(-1)
93. Activation/Inhibition of Wuschel by A and Y in Cell 93: (nothing) => Wuschel in Cell 93 [Cell 93]
   modifiers: Brusselator Variable A in Cell 93 [Cell 93] (raises the rate), Diffusible Wuschel Inhibitor in Cell 93 [Cell 93] (lowers the rate)
   rate = Sigma(hw + A_93 * Twa + Twy * Y_93) * tauw^(-1)
94. Activation/Inhibition of Wuschel by A and Y in Cell 94: (nothing) => Wuschel in Cell 94 [Cell 94]
   modifiers: Brusselator Variable A in Cell 94 [Cell 94] (raises the rate), Diffusible Wuschel Inhibitor in Cell 94 [Cell 94] (lowers the rate)
   rate = Sigma(hw + A_94 * Twa + Twy * Y_94) * tauw^(-1)
95. Activation/Inhibition of Wuschel by A and Y in Cell 95: (nothing) => Wuschel in Cell 95 [Cell 95]
   modifiers: Brusselator Variable A in Cell 95 [Cell 95] (raises the rate), Diffusible Wuschel Inhibitor in Cell 95 [Cell 95] (lowers the rate)
   rate = Sigma(hw + A_95 * Twa + Twy * Y_95) * tauw^(-1)
96. Activation/Inhibition of Wuschel by A and Y in Cell 96: (nothing) => Wuschel in Cell 96 [Cell 96]
   modifiers: Brusselator Variable A in Cell 96 [Cell 96] (raises the rate), Diffusible Wuschel Inhibitor in Cell 96 [Cell 96] (lowers the rate)
   rate = Sigma(hw + A_96 * Twa + Twy * Y_96) * tauw^(-1)
97. Activation/Inhibition of Wuschel by A and Y in Cell 97: (nothing) => Wuschel in Cell 97 [Cell 97]
   modifiers: Brusselator Variable A in Cell 97 [Cell 97] (raises the rate), Diffusible Wuschel Inhibitor in Cell 97 [Cell 97] (lowers the rate)
   rate = Sigma(hw + A_97 * Twa + Twy * Y_97) * tauw^(-1)
98. Activation/Inhibition of Wuschel by A and Y in Cell 98: (nothing) => Wuschel in Cell 98 [Cell 98]
   modifiers: Brusselator Variable A in Cell 98 [Cell 98] (raises the rate), Diffusible Wuschel Inhibitor in Cell 98 [Cell 98] (lowers the rate)
   rate = Sigma(hw + A_98 * Twa + Twy * Y_98) * tauw^(-1)
99. Activation/Inhibition of Wuschel by A and Y in Cell 99: (nothing) => Wuschel in Cell 99 [Cell 99]
   modifiers: Brusselator Variable A in Cell 99 [Cell 99] (raises the rate), Diffusible Wuschel Inhibitor in Cell 99 [Cell 99] (lowers the rate)
   rate = Sigma(hw + A_99 * Twa + Twy * Y_99) * tauw^(-1)
100. Activation/Inhibition of Wuschel by A and Y in Cell 100: (nothing) => Wuschel in Cell 100 [Cell 100]
   modifiers: Brusselator Variable A in Cell 100 [Cell 100] (raises the rate), Diffusible Wuschel Inhibitor in Cell 100 [Cell 100] (lowers the rate)
   rate = Sigma(hw + A_100 * Twa + Twy * Y_100) * tauw^(-1)
101. Activation/Inhibition of Wuschel by A and Y in Cell 101: (nothing) => Wuschel in Cell 101 [Cell 101]
   modifiers: Brusselator Variable A in Cell 101 [Cell 101] (raises the rate), Diffusible Wuschel Inhibitor in Cell 101 [Cell 101] (lowers the rate)
   rate = Sigma(hw + A_101 * Twa + Twy * Y_101) * tauw^(-1)
102. Activation/Inhibition of Wuschel by A and Y in Cell 102: (nothing) => Wuschel in Cell 102 [Cell 102]
   modifiers: Brusselator Variable A in Cell 102 [Cell 102] (raises the rate), Diffusible Wuschel Inhibitor in Cell 102 [Cell 102] (lowers the rate)
   rate = Sigma(hw + A_102 * Twa + Twy * Y_102) * tauw^(-1)
103. Activation/Inhibition of Wuschel by A and Y in Cell 103: (nothing) => Wuschel in Cell 103 [Cell 103]
   modifiers: Brusselator Variable A in Cell 103 [Cell 103] (raises the rate), Diffusible Wuschel Inhibitor in Cell 103 [Cell 103] (lowers the rate)
   rate = Sigma(hw + A_103 * Twa + Twy * Y_103) * tauw^(-1)
104. Activation/Inhibition of Wuschel by A and Y in Cell 104: (nothing) => Wuschel in Cell 104 [Cell 104]
   modifiers: Brusselator Variable A in Cell 104 [Cell 104] (raises the rate), Diffusible Wuschel Inhibitor in Cell 104 [Cell 104] (lowers the rate)
   rate = Sigma(hw + A_104 * Twa + Twy * Y_104) * tauw^(-1)
105. Activation/Inhibition of Wuschel by A and Y in Cell 105: (nothing) => Wuschel in Cell 105 [Cell 105]
   modifiers: Brusselator Variable A in Cell 105 [Cell 105] (raises the rate), Diffusible Wuschel Inhibitor in Cell 105 [Cell 105] (lowers the rate)
   rate = Sigma(hw + A_105 * Twa + Twy * Y_105) * tauw^(-1)
106. Activation/Inhibition of Wuschel by A and Y in Cell 106: (nothing) => Wuschel in Cell 106 [Cell 106]
   modifiers: Brusselator Variable A in Cell 106 [Cell 106] (raises the rate), Diffusible Wuschel Inhibitor in Cell 106 [Cell 106] (lowers the rate)
   rate = Sigma(hw + A_106 * Twa + Twy * Y_106) * tauw^(-1)
107. Activation/Inhibition of Wuschel by A and Y in Cell 107: (nothing) => Wuschel in Cell 107 [Cell 107]
   modifiers: Brusselator Variable A in Cell 107 [Cell 107] (raises the rate), Diffusible Wuschel Inhibitor in Cell 107 [Cell 107] (lowers the rate)
   rate = Sigma(hw + A_107 * Twa + Twy * Y_107) * tauw^(-1)
108. Activation/Inhibition of Wuschel by A and Y in Cell 108: (nothing) => Wuschel in Cell 108 [Cell 108]
   modifiers: Brusselator Variable A in Cell 108 [Cell 108] (raises the rate), Diffusible Wuschel Inhibitor in Cell 108 [Cell 108] (lowers the rate)
   rate = Sigma(hw + A_108 * Twa + Twy * Y_108) * tauw^(-1)
109. Activation/Inhibition of Wuschel by A and Y in Cell 109: (nothing) => Wuschel in Cell 109 [Cell 109]
   modifiers: Brusselator Variable A in Cell 109 [Cell 109] (raises the rate), Diffusible Wuschel Inhibitor in Cell 109 [Cell 109] (lowers the rate)
   rate = Sigma(hw + A_109 * Twa + Twy * Y_109) * tauw^(-1)
110. Activation/Inhibition of Wuschel by A and Y in Cell 110: (nothing) => Wuschel in Cell 110 [Cell 110]
   modifiers: Brusselator Variable A in Cell 110 [Cell 110] (raises the rate), Diffusible Wuschel Inhibitor in Cell 110 [Cell 110] (lowers the rate)
   rate = Sigma(hw + A_110 * Twa + Twy * Y_110) * tauw^(-1)
111. Activation/Inhibition of Wuschel by A and Y in Cell 111: (nothing) => Wuschel in Cell 111 [Cell 111]
   modifiers: Brusselator Variable A in Cell 111 [Cell 111] (raises the rate), Diffusible Wuschel Inhibitor in Cell 111 [Cell 111] (lowers the rate)
   rate = Sigma(hw + A_111 * Twa + Twy * Y_111) * tauw^(-1)
112. Activation/Inhibition of Wuschel by A and Y in Cell 112: (nothing) => Wuschel in Cell 112 [Cell 112]
   modifiers: Brusselator Variable A in Cell 112 [Cell 112] (raises the rate), Diffusible Wuschel Inhibitor in Cell 112 [Cell 112] (lowers the rate)
   rate = Sigma(hw + A_112 * Twa + Twy * Y_112) * tauw^(-1)
113. Activation/Inhibition of Wuschel by A and Y in Cell 113: (nothing) => Wuschel in Cell 113 [Cell 113]
   modifiers: Brusselator Variable A in Cell 113 [Cell 113] (raises the rate), Diffusible Wuschel Inhibitor in Cell 113 [Cell 113] (lowers the rate)
   rate = Sigma(hw + A_113 * Twa + Twy * Y_113) * tauw^(-1)
114. Activation/Inhibition of Wuschel by A and Y in Cell 114: (nothing) => Wuschel in Cell 114 [Cell 114]
   modifiers: Brusselator Variable A in Cell 114 [Cell 114] (raises the rate), Diffusible Wuschel Inhibitor in Cell 114 [Cell 114] (lowers the rate)
   rate = Sigma(hw + A_114 * Twa + Twy * Y_114) * tauw^(-1)
115. Activation/Inhibition of Wuschel by A and Y in Cell 115: (nothing) => Wuschel in Cell 115 [Cell 115]
   modifiers: Brusselator Variable A in Cell 115 [Cell 115] (raises the rate), Diffusible Wuschel Inhibitor in Cell 115 [Cell 115] (lowers the rate)
   rate = Sigma(hw + A_115 * Twa + Twy * Y_115) * tauw^(-1)
116. Activation/Inhibition of Wuschel by A and Y in Cell 116: (nothing) => Wuschel in Cell 116 [Cell 116]
   modifiers: Brusselator Variable A in Cell 116 [Cell 116] (raises the rate), Diffusible Wuschel Inhibitor in Cell 116 [Cell 116] (lowers the rate)
   rate = Sigma(hw + A_116 * Twa + Twy * Y_116) * tauw^(-1)
117. Activation/Inhibition of Wuschel by A and Y in Cell 117: (nothing) => Wuschel in Cell 117 [Cell 117]
   modifiers: Brusselator Variable A in Cell 117 [Cell 117] (raises the rate), Diffusible Wuschel Inhibitor in Cell 117 [Cell 117] (lowers the rate)
   rate = Sigma(hw + A_117 * Twa + Twy * Y_117) * tauw^(-1)
118. Activation/Inhibition of Wuschel by A and Y in Cell 118: (nothing) => Wuschel in Cell 118 [Cell 118]
   modifiers: Brusselator Variable A in Cell 118 [Cell 118] (raises the rate), Diffusible Wuschel Inhibitor in Cell 118 [Cell 118] (lowers the rate)
   rate = Sigma(hw + A_118 * Twa + Twy * Y_118) * tauw^(-1)
119. Activation/Inhibition of Wuschel by A and Y in Cell 119: (nothing) => Wuschel in Cell 119 [Cell 119]
   modifiers: Brusselator Variable A in Cell 119 [Cell 119] (raises the rate), Diffusible Wuschel Inhibitor in Cell 119 [Cell 119] (lowers the rate)
   rate = Sigma(hw + A_119 * Twa + Twy * Y_119) * tauw^(-1)
120. Activation/Inhibition of Wuschel by A and Y in Cell 120: (nothing) => Wuschel in Cell 120 [Cell 120]
   modifiers: Brusselator Variable A in Cell 120 [Cell 120] (raises the rate), Diffusible Wuschel Inhibitor in Cell 120 [Cell 120] (lowers the rate)
   rate = Sigma(hw + A_120 * Twa + Twy * Y_120) * tauw^(-1)
121. Activation/Inhibition of Wuschel by A and Y in Cell 121: (nothing) => Wuschel in Cell 121 [Cell 121]
   modifiers: Brusselator Variable A in Cell 121 [Cell 121] (raises the rate), Diffusible Wuschel Inhibitor in Cell 121 [Cell 121] (lowers the rate)
   rate = Sigma(hw + A_121 * Twa + Twy * Y_121) * tauw^(-1)
122. Activation/Inhibition of Wuschel by A and Y in Cell 122: (nothing) => Wuschel in Cell 122 [Cell 122]
   modifiers: Brusselator Variable A in Cell 122 [Cell 122] (raises the rate), Diffusible Wuschel Inhibitor in Cell 122 [Cell 122] (lowers the rate)
   rate = Sigma(hw + A_122 * Twa + Twy * Y_122) * tauw^(-1)
123. Activation/Inhibition of Wuschel by A and Y in Cell 123: (nothing) => Wuschel in Cell 123 [Cell 123]
   modifiers: Brusselator Variable A in Cell 123 [Cell 123] (raises the rate), Diffusible Wuschel Inhibitor in Cell 123 [Cell 123] (lowers the rate)
   rate = Sigma(hw + A_123 * Twa + Twy * Y_123) * tauw^(-1)
124. Activation/Inhibition of Wuschel by A and Y in Cell 124: (nothing) => Wuschel in Cell 124 [Cell 124]
   modifiers: Brusselator Variable A in Cell 124 [Cell 124] (raises the rate), Diffusible Wuschel Inhibitor in Cell 124 [Cell 124] (lowers the rate)
   rate = Sigma(hw + A_124 * Twa + Twy * Y_124) * tauw^(-1)
125. Activation/Inhibition of Wuschel by A and Y in Cell 125: (nothing) => Wuschel in Cell 125 [Cell 125]
   modifiers: Brusselator Variable A in Cell 125 [Cell 125] (raises the rate), Diffusible Wuschel Inhibitor in Cell 125 [Cell 125] (lowers the rate)
   rate = Sigma(hw + A_125 * Twa + Twy * Y_125) * tauw^(-1)
126. Activation/Inhibition of Wuschel by A and Y in Cell 126: (nothing) => Wuschel in Cell 126 [Cell 126]
   modifiers: Brusselator Variable A in Cell 126 [Cell 126] (raises the rate), Diffusible Wuschel Inhibitor in Cell 126 [Cell 126] (lowers the rate)
   rate = Sigma(hw + A_126 * Twa + Twy * Y_126) * tauw^(-1)
127. Activation/Inhibition of Wuschel by A and Y in Cell 127: (nothing) => Wuschel in Cell 127 [Cell 127]
   modifiers: Brusselator Variable A in Cell 127 [Cell 127] (raises the rate), Diffusible Wuschel Inhibitor in Cell 127 [Cell 127] (lowers the rate)
   rate = Sigma(hw + A_127 * Twa + Twy * Y_127) * tauw^(-1)
128. Activation/Inhibition of Wuschel by A and Y in Cell 128: (nothing) => Wuschel in Cell 128 [Cell 128]
   modifiers: Brusselator Variable A in Cell 128 [Cell 128] (raises the rate), Diffusible Wuschel Inhibitor in Cell 128 [Cell 128] (lowers the rate)
   rate = Sigma(hw + A_128 * Twa + Twy * Y_128) * tauw^(-1)
129. Activation/Inhibition of Wuschel by A and Y in Cell 129: (nothing) => Wuschel in Cell 129 [Cell 129]
   modifiers: Brusselator Variable A in Cell 129 [Cell 129] (raises the rate), Diffusible Wuschel Inhibitor in Cell 129 [Cell 129] (lowers the rate)
   rate = Sigma(hw + A_129 * Twa + Twy * Y_129) * tauw^(-1)
130. Activation/Inhibition of Wuschel by A and Y in Cell 130: (nothing) => Wuschel in Cell 130 [Cell 130]
   modifiers: Brusselator Variable A in Cell 130 [Cell 130] (raises the rate), Diffusible Wuschel Inhibitor in Cell 130 [Cell 130] (lowers the rate)
   rate = Sigma(hw + A_130 * Twa + Twy * Y_130) * tauw^(-1)
131. Activation/Inhibition of Wuschel by A and Y in Cell 131: (nothing) => Wuschel in Cell 131 [Cell 131]
   modifiers: Brusselator Variable A in Cell 131 [Cell 131] (raises the rate), Diffusible Wuschel Inhibitor in Cell 131 [Cell 131] (lowers the rate)
   rate = Sigma(hw + A_131 * Twa + Twy * Y_131) * tauw^(-1)
132. Activation/Inhibition of Wuschel by A and Y in Cell 132: (nothing) => Wuschel in Cell 132 [Cell 132]
   modifiers: Brusselator Variable A in Cell 132 [Cell 132] (raises the rate), Diffusible Wuschel Inhibitor in Cell 132 [Cell 132] (lowers the rate)
   rate = Sigma(hw + A_132 * Twa + Twy * Y_132) * tauw^(-1)
133. Activation/Inhibition of Wuschel by A and Y in Cell 133: (nothing) => Wuschel in Cell 133 [Cell 133]
   modifiers: Brusselator Variable A in Cell 133 [Cell 133] (raises the rate), Diffusible Wuschel Inhibitor in Cell 133 [Cell 133] (lowers the rate)
   rate = Sigma(hw + A_133 * Twa + Twy * Y_133) * tauw^(-1)
134. Activation/Inhibition of Wuschel by A and Y in Cell 134: (nothing) => Wuschel in Cell 134 [Cell 134]
   modifiers: Brusselator Variable A in Cell 134 [Cell 134] (raises the rate), Diffusible Wuschel Inhibitor in Cell 134 [Cell 134] (lowers the rate)
   rate = Sigma(hw + A_134 * Twa + Twy * Y_134) * tauw^(-1)
135. Activation/Inhibition of Wuschel by A and Y in Cell 135: (nothing) => Wuschel in Cell 135 [Cell 135]
   modifiers: Brusselator Variable A in Cell 135 [Cell 135] (raises the rate), Diffusible Wuschel Inhibitor in Cell 135 [Cell 135] (lowers the rate)
   rate = Sigma(hw + A_135 * Twa + Twy * Y_135) * tauw^(-1)
136. Activation/Inhibition of Wuschel by A and Y in Cell 136: (nothing) => Wuschel in Cell 136 [Cell 136]
   modifiers: Brusselator Variable A in Cell 136 [Cell 136] (raises the rate), Diffusible Wuschel Inhibitor in Cell 136 [Cell 136] (lowers the rate)
   rate = Sigma(hw + A_136 * Twa + Twy * Y_136) * tauw^(-1)
137. Activation/Inhibition of Wuschel by A and Y in Cell 137: (nothing) => Wuschel in Cell 137 [Cell 137]
   modifiers: Brusselator Variable A in Cell 137 [Cell 137] (raises the rate), Diffusible Wuschel Inhibitor in Cell 137 [Cell 137] (lowers the rate)
   rate = Sigma(hw + A_137 * Twa + Twy * Y_137) * tauw^(-1)
138. Activation/Inhibition of Wuschel by A and Y in Cell 138: (nothing) => Wuschel in Cell 138 [Cell 138]
   modifiers: Brusselator Variable A in Cell 138 [Cell 138] (raises the rate), Diffusible Wuschel Inhibitor in Cell 138 [Cell 138] (lowers the rate)
   rate = Sigma(hw + A_138 * Twa + Twy * Y_138) * tauw^(-1)
139. Activation/Inhibition of Wuschel by A and Y in Cell 139: (nothing) => Wuschel in Cell 139 [Cell 139]
   modifiers: Brusselator Variable A in Cell 139 [Cell 139] (raises the rate), Diffusible Wuschel Inhibitor in Cell 139 [Cell 139] (lowers the rate)
   rate = Sigma(hw + A_139 * Twa + Twy * Y_139) * tauw^(-1)
140. Activation/Inhibition of Wuschel by A and Y in Cell 140: (nothing) => Wuschel in Cell 140 [Cell 140]
   modifiers: Brusselator Variable A in Cell 140 [Cell 140] (raises the rate), Diffusible Wuschel Inhibitor in Cell 140 [Cell 140] (lowers the rate)
   rate = Sigma(hw + A_140 * Twa + Twy * Y_140) * tauw^(-1)
141. Activation/Inhibition of Wuschel by A and Y in Cell 141: (nothing) => Wuschel in Cell 141 [Cell 141]
   modifiers: Brusselator Variable A in Cell 141 [Cell 141] (raises the rate), Diffusible Wuschel Inhibitor in Cell 141 [Cell 141] (lowers the rate)
   rate = Sigma(hw + A_141 * Twa + Twy * Y_141) * tauw^(-1)
142. Activation/Inhibition of Wuschel by A and Y in Cell 142: (nothing) => Wuschel in Cell 142 [Cell 142]
   modifiers: Brusselator Variable A in Cell 142 [Cell 142] (raises the rate), Diffusible Wuschel Inhibitor in Cell 142 [Cell 142] (lowers the rate)
   rate = Sigma(hw + A_142 * Twa + Twy * Y_142) * tauw^(-1)
143. Activation/Inhibition of Wuschel by A and Y in Cell 143: (nothing) => Wuschel in Cell 143 [Cell 143]
   modifiers: Brusselator Variable A in Cell 143 [Cell 143] (raises the rate), Diffusible Wuschel Inhibitor in Cell 143 [Cell 143] (lowers the rate)
   rate = Sigma(hw + A_143 * Twa + Twy * Y_143) * tauw^(-1)
144. Activation/Inhibition of Wuschel by A and Y in Cell 144: (nothing) => Wuschel in Cell 144 [Cell 144]
   modifiers: Brusselator Variable A in Cell 144 [Cell 144] (raises the rate), Diffusible Wuschel Inhibitor in Cell 144 [Cell 144] (lowers the rate)
   rate = Sigma(hw + A_144 * Twa + Twy * Y_144) * tauw^(-1)
145. Activation/Inhibition of Wuschel by A and Y in Cell 145: (nothing) => Wuschel in Cell 145 [Cell 145]
   modifiers: Brusselator Variable A in Cell 145 [Cell 145] (raises the rate), Diffusible Wuschel Inhibitor in Cell 145 [Cell 145] (lowers the rate)
   rate = Sigma(hw + A_145 * Twa + Twy * Y_145) * tauw^(-1)
146. Activation/Inhibition of Wuschel by A and Y in Cell 146: (nothing) => Wuschel in Cell 146 [Cell 146]
   modifiers: Brusselator Variable A in Cell 146 [Cell 146] (raises the rate), Diffusible Wuschel Inhibitor in Cell 146 [Cell 146] (lowers the rate)
   rate = Sigma(hw + A_146 * Twa + Twy * Y_146) * tauw^(-1)
147. Activation/Inhibition of Wuschel by A and Y in Cell 147: (nothing) => Wuschel in Cell 147 [Cell 147]
   modifiers: Brusselator Variable A in Cell 147 [Cell 147] (raises the rate), Diffusible Wuschel Inhibitor in Cell 147 [Cell 147] (lowers the rate)
   rate = Sigma(hw + A_147 * Twa + Twy * Y_147) * tauw^(-1)
148. Activation/Inhibition of Wuschel by A and Y in Cell 148: (nothing) => Wuschel in Cell 148 [Cell 148]
   modifiers: Brusselator Variable A in Cell 148 [Cell 148] (raises the rate), Diffusible Wuschel Inhibitor in Cell 148 [Cell 148] (lowers the rate)
   rate = Sigma(hw + A_148 * Twa + Twy * Y_148) * tauw^(-1)
149. Activation/Inhibition of Wuschel by A and Y in Cell 149: (nothing) => Wuschel in Cell 149 [Cell 149]
   modifiers: Brusselator Variable A in Cell 149 [Cell 149] (raises the rate), Diffusible Wuschel Inhibitor in Cell 149 [Cell 149] (lowers the rate)
   rate = Sigma(hw + A_149 * Twa + Twy * Y_149) * tauw^(-1)
150. Activation/Inhibition of Wuschel by A and Y in Cell 150: (nothing) => Wuschel in Cell 150 [Cell 150]
   modifiers: Brusselator Variable A in Cell 150 [Cell 150] (raises the rate), Diffusible Wuschel Inhibitor in Cell 150 [Cell 150] (lowers the rate)
   rate = Sigma(hw + A_150 * Twa + Twy * Y_150) * tauw^(-1)
151. Activation/Inhibition of Wuschel by A and Y in Cell 151: (nothing) => Wuschel in Cell 151 [Cell 151]
   modifiers: Brusselator Variable A in Cell 151 [Cell 151] (raises the rate), Diffusible Wuschel Inhibitor in Cell 151 [Cell 151] (lowers the rate)
   rate = Sigma(hw + A_151 * Twa + Twy * Y_151) * tauw^(-1)
152. Activation/Inhibition of Wuschel by A and Y in Cell 152: (nothing) => Wuschel in Cell 152 [Cell 152]
   modifiers: Brusselator Variable A in Cell 152 [Cell 152] (raises the rate), Diffusible Wuschel Inhibitor in Cell 152 [Cell 152] (lowers the rate)
   rate = Sigma(hw + A_152 * Twa + Twy * Y_152) * tauw^(-1)
153. Activation/Inhibition of Wuschel by A and Y in Cell 153: (nothing) => Wuschel in Cell 153 [Cell 153]
   modifiers: Brusselator Variable A in Cell 153 [Cell 153] (raises the rate), Diffusible Wuschel Inhibitor in Cell 153 [Cell 153] (lowers the rate)
   rate = Sigma(hw + A_153 * Twa + Twy * Y_153) * tauw^(-1)
154. Activation/Inhibition of Wuschel by A and Y in Cell 154: (nothing) => Wuschel in Cell 154 [Cell 154]
   modifiers: Brusselator Variable A in Cell 154 [Cell 154] (raises the rate), Diffusible Wuschel Inhibitor in Cell 154 [Cell 154] (lowers the rate)
   rate = Sigma(hw + A_154 * Twa + Twy * Y_154) * tauw^(-1)
155. Activation/Inhibition of Wuschel by A and Y in Cell 155: (nothing) => Wuschel in Cell 155 [Cell 155]
   modifiers: Brusselator Variable A in Cell 155 [Cell 155] (raises the rate), Diffusible Wuschel Inhibitor in Cell 155 [Cell 155] (lowers the rate)
   rate = Sigma(hw + A_155 * Twa + Twy * Y_155) * tauw^(-1)
156. Activation/Inhibition of Wuschel by A and Y in Cell 156: (nothing) => Wuschel in Cell 156 [Cell 156]
   modifiers: Brusselator Variable A in Cell 156 [Cell 156] (raises the rate), Diffusible Wuschel Inhibitor in Cell 156 [Cell 156] (lowers the rate)
   rate = Sigma(hw + A_156 * Twa + Twy * Y_156) * tauw^(-1)
157. Activation/Inhibition of Wuschel by A and Y in Cell 157: (nothing) => Wuschel in Cell 157 [Cell 157]
   modifiers: Brusselator Variable A in Cell 157 [Cell 157] (raises the rate), Diffusible Wuschel Inhibitor in Cell 157 [Cell 157] (lowers the rate)
   rate = Sigma(hw + A_157 * Twa + Twy * Y_157) * tauw^(-1)
158. Activation/Inhibition of Wuschel by A and Y in Cell 158: (nothing) => Wuschel in Cell 158 [Cell 158]
   modifiers: Brusselator Variable A in Cell 158 [Cell 158] (raises the rate), Diffusible Wuschel Inhibitor in Cell 158 [Cell 158] (lowers the rate)
   rate = Sigma(hw + A_158 * Twa + Twy * Y_158) * tauw^(-1)
159. Activation/Inhibition of Wuschel by A and Y in Cell 159: (nothing) => Wuschel in Cell 159 [Cell 159]
   modifiers: Brusselator Variable A in Cell 159 [Cell 159] (raises the rate), Diffusible Wuschel Inhibitor in Cell 159 [Cell 159] (lowers the rate)
   rate = Sigma(hw + A_159 * Twa + Twy * Y_159) * tauw^(-1)
160. Activation/Inhibition of Wuschel by A and Y in Cell 160: (nothing) => Wuschel in Cell 160 [Cell 160]
   modifiers: Brusselator Variable A in Cell 160 [Cell 160] (raises the rate), Diffusible Wuschel Inhibitor in Cell 160 [Cell 160] (lowers the rate)
   rate = Sigma(hw + A_160 * Twa + Twy * Y_160) * tauw^(-1)
161. Activation/Inhibition of Wuschel by A and Y in Cell 161: (nothing) => Wuschel in Cell 161 [Cell 161]
   modifiers: Brusselator Variable A in Cell 161 [Cell 161] (raises the rate), Diffusible Wuschel Inhibitor in Cell 161 [Cell 161] (lowers the rate)
   rate = Sigma(hw + A_161 * Twa + Twy * Y_161) * tauw^(-1)
162. Activation/Inhibition of Wuschel by A and Y in Cell 162: (nothing) => Wuschel in Cell 162 [Cell 162]
   modifiers: Brusselator Variable A in Cell 162 [Cell 162] (raises the rate), Diffusible Wuschel Inhibitor in Cell 162 [Cell 162] (lowers the rate)
   rate = Sigma(hw + A_162 * Twa + Twy * Y_162) * tauw^(-1)
163. Activation/Inhibition of Wuschel by A and Y in Cell 163: (nothing) => Wuschel in Cell 163 [Cell 163]
   modifiers: Brusselator Variable A in Cell 163 [Cell 163] (raises the rate), Diffusible Wuschel Inhibitor in Cell 163 [Cell 163] (lowers the rate)
   rate = Sigma(hw + A_163 * Twa + Twy * Y_163) * tauw^(-1)